Target: RCCD1
Organism: Homo sapiens
Identifier: A6NED2
Protein name: RCC1 domain-containing protein 1

Regulation collected from pathway and interaction resources:
E2F4 (Transcription factor E2F4) regulates transcription of RCCD1 [ENCODE-proximal, HTRIdb, PAZAR, ReMap, DoRothEA confidence B; PMID 17531812]
Binding partners, no direction known: KDM8 [BioGRID, HINT, IntAct; PMID 24981860, 29563586, 33961781]

Intercellular roles and location: intracellular